Category: NODAL
Organism: Homo sapiens
Source: CellChatDB complex, pathway

Members (10):
- FST, GDF1, GDF3, INHBA, INHBB, INHBC, INHBE, LEFTY1, LEFTY2, NODAL